# The Oncogenic Action of Succinate (SMP0002292, PW002360)

Organism: Homo sapiens
Category: Metabolite Pathway / Disease

## Summary
Hypoxia-inducible factor In many tumours, oxygen availability becomes limited (hypoxia) very quickly during cancer development. The major regulator of the response to hypoxia is the HIF transcription factor. Under normal oxygen levels, the protein levels of HIF alpa is very low due to constant degradation, mediated by a sequence of post-translational modification events catalyzed by the enzymes PHD1,2 and 3, (also known as EglN2,1 and 3). Under hypoxic conditions, HIF alpha escapes hydroxylation and degration. Succinate dehydrogenase (SDH) is a collection of housekeeping genes (SDHA,B,C,D), but mutations in those genes allows for succinate to accumulate and cross the mitochondrial barrier through a dicarboxylate carrier. Once in the cytosol, it inhibits the activity of the PHD1,2 and 3 since succinate is a product of the enzyme, it acts as feedback inhibition.

## Reactions
1. Transport: Pyruvic acid [Cytosol] => Pyruvic acid [Mitochondrial Matrix]; transporter: Mitochondrial pyruvate carrier 1 (MPC1)
2. Pyruvic acid + Adenosine triphosphate + Hydrogen carbonate => Oxalacetic acid + Phosphate + Adenosine diphosphate; enzyme: Pyruvate carboxylase, mitochondrial (PC); EC 6.4.1.1; in Mitochondrial Matrix
3. Pyruvic acid + Coenzyme A + NAD => Acetyl-CoA + Carbon dioxide + NADH; enzyme: Pyruvate dehydrogenase complex (DLAT, PDHB, DLD, PDHA1); EC 1.2.4.1; in Mitochondrial Matrix
4. Acetyl-CoA + Water + Oxalacetic acid => Coenzyme A + Citric acid; enzyme: Citrate synthase, mitochondrial (CS); EC 2.3.3.1; in Mitochondrial Matrix
5. Citric acid <=> Water + cis-Aconitic acid; enzyme: Aconitate hydratase, mitochondrial (ACO2); EC 4.2.1.3; in Mitochondrion
6. Water + cis-Aconitic acid <=> Isocitric acid; enzyme: Aconitate hydratase, mitochondrial (ACO2); EC 4.2.1.3; in Mitochondrion
7. NADP + Isocitric acid => Oxoglutaric acid + NADPH; enzyme: Isocitrate dehydrogenase [NADP], mitochondrial (IDH2); EC 1.1.1.42
8. Oxoglutaric acid + NADPH => NADP + 2-Hydroxyglutarate; enzyme: NADP+-specific isocitrate dehydrogenase (IDH1)
9. Oxoglutaric acid + NADPH => NADP + 2-Hydroxyglutarate; enzyme: mutant Isocitrate dehydrogenase 2 [NADP], mitochondrial (IDH2)
10. Oxygen + Oxoglutaric acid + L-Proline => 4-Hydroxyproline + Carbon dioxide + Succinic acid; enzyme: prolyl hydroxylase (EGLN3, EGLN2, EGLN1); EC 1.14.11.29; in Cytoplasm
11. Transport: Succinic acid [Mitochondrial Inner Membrane] => Succinic acid [Cytosol]; transporter: Mitochondrial dicarboxylate carrier (SLC25A10)
12. Succinic acid + Coenzyme Q10 + FAD <=> Fumaric acid + FADH + QH2; enzyme: mutant succinate dehydrogenase (SDHA, SDHD, SDHB, SDHC); EC 1.3.5.1
13. Coenzyme A + Oxoglutaric acid + NAD => Succinyl-CoA + Carbon dioxide + NADH + Hydrogen Ion; enzyme: Oxoglutarate dehydrogenase complex (DHTKD1, DLST, DLD); EC 1.2.4.2; in Mitochondrial Matrix
14. Succinyl-CoA + Phosphate + Guanosine diphosphate <=> Succinic acid + Coenzyme A + Guanosine triphosphate; enzyme: Succinyl-CoA ligase (SUCLG2, SUCLG1); in Mitochondrial Matrix
15. NADP + Isocitric acid <=> Oxoglutaric acid + NADPH; enzyme: Isocitrate dehydrogenase [NADP] cytoplasmic (IDH1)
16. Isocitric acid + NAD => Carbon dioxide + Oxoglutaric acid + NADH + Hydrogen Ion; enzyme: Isocitrate dehydrogenase (IDH3G, IDH3B, IDH3A); EC 1.1.1.41; in Mitochondrial Matrix
17. Citric acid => Isocitric acid; enzyme: Cytoplasmic aconitate hydratase (ACO1); EC 4.2.1.3
18. L-Malic acid + NAD <=> Oxalacetic acid + NADH + Hydrogen Ion; in Mitochondrial Matrix
19. L-Malic acid <=> Fumaric acid + Water; enzyme: Fumarate hydratase, mitochondrial (FH); EC 4.2.1.2; in Mitochondrial Matrix

## Linked pathways
Glycolysis (SMP0000040) via Pyruvic acid; Mitochondrial Electron Transport Chain (SMP0000355) via FADH

## Proteins
Mitochondrial pyruvate carrier 1 (MPC1, Q9Y5U8); Succinate dehydrogenase [ubiquinone] flavoprotein subunit, mitochondrial (SDHA, P31040); Isocitrate dehydrogenase [NADP], mitochondrial (IDH2, P48735); mutant Isocitrate dehydrogenase 2 [NADP], mitochondrial (IDH2, H0YLL5); NADP+-specific isocitrate dehydrogenase (IDH1, Q9H302); Succinate dehydrogenase [ubiquinone] cytochrome b small subunit, mitochondrial (SDHD, O14521); Succinate dehydrogenase cytochrome b560 subunit, mitochondrial (SDHC, Q99643); Pyruvate dehydrogenase E1 component subunit beta, mitochondrial (PDHB, P11177); Pyruvate carboxylase, mitochondrial (PC, P11498); Aconitate hydratase, mitochondrial (ACO2, Q99798); Cytoplasmic aconitate hydratase (ACO1, P21399); Dihydrolipoyllysine-residue succinyltransferase component of 2-oxoglutarate dehydrogenase complex, mitochondrial (DLST, P36957); Succinyl-CoA ligase [GDP-forming] subunit beta, mitochondrial (SUCLG2, Q96I99); Succinyl-CoA ligase [ADP/GDP-forming] subunit alpha, mitochondrial (SUCLG1, P53597); Isocitrate dehydrogenase [NAD] subunit alpha, mitochondrial (IDH3A, P50213); Isocitrate dehydrogenase [NADP] cytoplasmic (IDH1, O75874); Isocitrate dehydrogenase [NAD] subunit gamma, mitochondrial (IDH3G, P51553); Isocitrate dehydrogenase [NAD] subunit beta, mitochondrial (IDH3B, O43837); Mitochondrial dicarboxylate carrier (SLC25A10, Q9UBX3); Egl nine homolog 2 (EGLN2, Q96KS0); Egl nine homolog 3 (EGLN3, Q9H6Z9); Fumarate hydratase, mitochondrial (FH, P07954); Egl nine homolog 1 (EGLN1, Q9GZT9); Probable 2-oxoglutarate dehydrogenase E1 component DHKTD1, mitochondrial (DHTKD1, Q96HY7); Pyruvate dehydrogenase E1 component subunit alpha, somatic form, mitochondrial (PDHA1, P08559); Citrate synthase, mitochondrial (CS, O75390); Dihydrolipoyllysine-residue acetyltransferase component of pyruvate dehydrogenase complex, mitochondrial (DLAT, P10515); Dihydrolipoyl dehydrogenase, mitochondrial (DLD, P09622); Succinate dehydrogenase [ubiquinone] iron-sulfur subunit, mitochondrial (SDHB, P21912)

## Metabolites
2-Hydroxyglutarate; 4-Hydroxyproline; Acetyl-CoA; Adenosine diphosphate; Adenosine triphosphate; Carbon dioxide; Citric acid; Coenzyme A; Coenzyme Q10; FAD; FADH; Fumaric acid; Guanosine diphosphate; Guanosine triphosphate; Hydrogen Ion; Hydrogen carbonate; Isocitric acid; L-Malic acid; L-Proline; NAD; NADH; NADP; NADPH; Oxalacetic acid; Oxoglutaric acid; Oxygen; Phosphate; Pyruvic acid; QH2; Succinic acid; Succinyl-CoA; Water; cis-Aconitic acid

## References
PMID 16892081, PMID 23812428, PMID 28881853, PMID 2227443, PMID 2748588, PMID 3034892, PMID 2323578, PMID 1702713, PMID 2376596, PMID 16554811, PMID 3174635, PMID 3191998, PMID 8406489, PMID 3693355, PMID 3278312, PMID 9809442, PMID 12549038